Caption: RebH, RebF, RebO, RebD, RebP, RebC, RebG, and RebM are enzymes from the rebeccamycin biosynthetic pathway (see ) . R1,R2 = H, R3 = Cl in rebeccamycin biosynthesis; R1 = Cl, R2,R3 = H in cladoniamide A, D, and F biosynthesis; R1,R2 = Cl, R3 = H in cladoniamide B, E, and G biosynthesis; R1,R2,R3 = H in cladoniamide C biosynthesis.
Paper: Biosynthetic Gene Cluster for the Cladoniamides, Bis-Indoles with a Rearranged Scaffold. Katherine S. Ryan. PLoS One. 2011;6(8):e23694. PMC3158105, F4
Pathway figure: Biosynthetic Gene Cluster for the Cladoniamides, Bis-Indoles with a Rearranged Scaffold
